Regulated entity: TRIM52
Type: protein
Organism: Homo sapiens
Identifier: Q96A61
Protein name: E3 ubiquitin-protein ligase TRIM52

Curated causal relations that act on it:
Ub:E2 (complex: E2 conjugating enzyme, Ubiquitin) up-regulates the activity of TRIM52 by ubiquitination.
  Evidence (PMID 34199813; Homo sapiens): The ubiquitination process is mediated sequentially by three classes of enzymes consisting of a Ub-activating enzyme E1, a Ub-conjugating enzyme E2, and a Ub ligase E3. Ub is first activated by E1 in an adenosine 5′-triphosphate (ATP)-dependent manner t